MNXR104199: Chondroitin 6-sulfotransferase, Golgi apparatus

Reaction: Chondroitin sulfate E (GalNAc4,6diS-GlcA), precursor 5b + adenosine 3',5'-bisphosphate = 3'-phosphoadenylyl sulfate + Chondroitin sulfate E (GalNAc4,6diS-GlcA), precursor 4
Not balanced or not checked.

The same reaction in each source database:
- BiGG S6T24g (Chondroitin 6-sulfotransferase, Golgi apparatus): H+ + Chondroitin sulfate E (GalNAc4,6diS-GlcA), precursor 5b + Adenosine 3',5'-bisphosphate = Chondroitin sulfate E (GalNAc4,6diS-GlcA), precursor 4 + 3'-Phosphoadenylyl sulfate
